Lipoprotein biosynthesis (signal peptide cleavage) in Listeria monocytogenes serotype 4a (strain HCC23)

Class: Protein modification

Member: Lipoprotein signal peptidase, gene lspA (LMHCC_0713), UniProt B8DDQ9, EC 3.4.23.36
  Release of signal peptides from bacterial membrane prolipoproteins. Hydrolyzes -Xaa-Yaa-Zaa-|-(S,diacylglyceryl)Cys-, in which Xaa is hydrophobic (preferably Leu), and Yaa (Ala or Ser) and Zaa (Gly or Ala) have small, neutral side chains.
  Location: Cell membrane; Multi-pass membrane protein
  Function: This protein specifically catalyzes the removal of signal peptides from prolipoproteins.
  Evidence for the pathway: by sequence model
